Pathway figure: Suggested model for VraFG-dependent high-level Beta-lactam resistance in the MRSA pgl mutant
Paper: Metabolic reprogramming and flux to cell envelope precursors in a pentose phosphate pathway mutant increases MRSA resistance to β-lactam antibiotics. Merve S. Zeden, et al. bioRxiv. 2023 Mar 7:2023.03.03.530734. PMC10028837, F9

Caption: A. Illustration of JE2 and pgl cell division during growth in CDMG OX. pgl cells are smaller than wild-type JE2 when grown in CDMG and undergo normal cell division, whereas extensive lysis is evident among wild type cells. B. Illustration of peptidoglycan (PG), wall teichoic acid (WTA) and lipoteichoic acid (LTA) biosynthesis in a pgl mutant. Mutations in vraF, vraG and to a lesser extent graR reverse the increased OX resistance phenotype of the pgl mutant. Metabolic reprogramming in the pgl mutant increases carbon flux to cell envelope precursors and β-lactam resistance via a mechanism dependent on VraFG/GraRS-controlled regulation of WTA/LTA biosynthesis, export or posttranslational modification. Previous studies have implicated the VraFG/GraRS complex in resistance to cationic antimicrobial peptides and regulation of dltABCD and mprF transcription, and it has also been proposed to play a role in the export of peptidoglycan or teichoic acid precursors or modifying subunits.
